Organism: Homo sapiens
Source: CollecTRI
Content: signed transcription factor to target gene interactions collected from curated and text-mined resources

Repressed targets (1):
- PCK1 (phosphoenolpyruvate carboxykinase 1): ExTRI, GOA, SIGNOR; PMID 17097062, 21910974

Transcription factor: ZNF692 (zinc finger protein 692)
